Reaction catalysed:
- (2E,6E)-farnesyl diphosphate = (+)-beta-selinene + diphosphate
Rhea reactions: (2E,6E)-farnesyl diphosphate = (+)-beta-selinene + diphosphate (RHEA:29483)
Cofactors recorded on its proteins: Mg(2+) (1), Mn(2+) (1)
Pathways recorded on its proteins:
- Secondary metabolite biosynthesis; terpenoid biosynthesis (1)

Swiss-Prot proteins (1 in 1 organisms):
- Zea mays (Maize): TPS21 (A0A291LSD6)

This is EC 4.2.3.66, beta-selinene cyclase.
Class: Lyases (EC 4.-.-.-) > Carbon-oxygen lyases (EC 4.2.-.-) > Acting on phosphates (EC 4.2.3.-)
